GedA, O-methyltransferase (MITE MITE0000561; uniprot Q0CCY5, genpept EAU31622.1)

Organism: Aspergillus terreus (strain NIH 2624 / FGSC A1156)
Cofactors: SAM

Reaction 1: methylation. O-methylation of the anthraquinone emodin to form questin
  Cc1cc(O)c2c(c1)C(=O)c1cc(O)cc(O)c1C2=O => COc1cc(O)cc2c1C(=O)c1c(O)cc(C)cc1C2=O (Regiospecific O-methylation of the anthraquinone emodin to form questin) [intermediate]
  reaction SMARTS: [#6:1]-[#6:2]1:[#6:8]:[#6:7]2-[#6:9](-[#6:11]3:[#6:18](-[#6:19](=[#8:20])-[#6:6]:2:[#6:4](-[#8:5]):[#6:3]:1):[#6:16](-[#8:17]):[#6:15]:[#6:13](-[#8:14]):[#6:12]:3)=[#8:10]>>[#6:1]-[#6:2]1:[#6:8]:[#6:7]2-[#6:9](-[#6:11]3:[#6:18](-[#6:19](=[#8:20])-[#6:6]:2:[#6:4](-[#8:5]):[#6:3]:1):[#6:16](-[#8:17]-[#6]):[#6:15]:[#6:13](-[#8:14]):[#6:12]:3)=[#8:10]
  Rhea 36643, EC 2.1.1.283
  evidence: In vitro assay; doi:10.1021/acs.jafc.2c01281

References: doi:10.1021/acs.jafc.2c01281